Organism: Yersinia pestis bv. Antiqua (strain Antiqua)

Sub-pathway: 5-aminolevulinate from L-glutamyl-tRNA(Glu)
Step 1 of 2: Glutamyl-tRNA reductase, gene hemA (YPA_1400), UniProt Q1C855, EC 1.2.1.70
  (S)-4-amino-5-oxopentanoate + tRNA(Glu) + NADP(+) = L-glutamyl-tRNA(Glu) + NADPH + H(+) [RHEA:12344]
  Function: Catalyzes the NADPH-dependent reduction of glutamyl-tRNA(Glu) to glutamate 1-semialdehyde (GSA).
  Evidence for the pathway: by sequence model
Step 2 of 2: Glutamate-1-semialdehyde 2,1-aminomutase, gene hemL (YPA_2889), UniProt Q1C3X1, EC 5.4.3.8
  (S)-4-amino-5-oxopentanoate = 5-aminolevulinate [RHEA:14265]
  Cofactors: pyridoxal 5'-phosphate
  Location: Cytoplasm
  Evidence for the pathway: by sequence model

Sub-pathway: coproporphyrinogen-III from 5-aminolevulinate
Step 2 of 4: Porphobilinogen deaminase, gene hemC (YPA_0172), UniProt Q1CBN1, EC 2.5.1.61
  4 porphobilinogen + H2O = hydroxymethylbilane + 4 NH4(+) [RHEA:13185]
  Cofactors: dipyrromethane
  Evidence for the pathway: by sequence model
Step 4 of 4: Uroporphyrinogen decarboxylase, gene hemE (YPA_3607), UniProt Q1C1V3, EC 4.1.1.37
  uroporphyrinogen III + 4 H(+) = coproporphyrinogen III + 4 CO2 [RHEA:19865]
  Location: Cytoplasm
  Function: Catalyzes the decarboxylation of four acetate groups of uroporphyrinogen-III to yield coproporphyrinogen-III.
  Evidence for the pathway: by sequence model

Sub-pathway: protoporphyrinogen-IX from coproporphyrinogen-III (O2 route)
Step 1 of 1: Oxygen-dependent coproporphyrinogen-III oxidase, gene hemF (YPA_2220), UniProt Q1C5T7, EC 1.3.3.3
  coproporphyrinogen III + O2 + 2 H(+) = protoporphyrinogen IX + 2 CO2 + 2 H2O [RHEA:18257]
  Cofactors: a divalent metal cation
  Location: Cytoplasm
  Evidence for the pathway: by sequence model

Pathway: protoporphyrin-IX biosynthesis (porphyrin-containing compound metabolism) in Yersinia pestis bv. Antiqua (strain Antiqua).
